Curated chemical-gene interactions, Comparative Toxicogenomics Database (part 2 of 2)
Organism: Homo sapiens

- the compound inhibits the reaction [nitroaspirin results in increased phosphorylation of JUN protein] (PMID 16169935)
- the compound inhibits the reaction [dorsomorphin results in decreased phosphorylation of MAPK1 protein] (PMID 31900833)
- the compound inhibits the reaction [hydroquinone results in decreased phosphorylation of MAPK1 protein] (PMID 23288922)
- the compound inhibits the reaction [Quinacrine results in decreased phosphorylation of MAPK1 protein] (PMID 28867437)
- the compound inhibits the reaction [sepantronium results in decreased phosphorylation of MAPK1 protein] (PMID 31837377)
- the compound promotes the reaction [Cisplatin results in increased phosphorylation of and results in increased activity of MAPK1 protein] (PMID 12663670)
- the compound promotes the reaction [sodium arsenite results in increased phosphorylation of MAPK1 protein] (PMID 12547826)
- the compound inhibits the reaction [Cadmium Chloride results in increased phosphorylation of MAPK14 protein] (PMID 31120230)
- the compound inhibits the reaction [dorsomorphin results in decreased phosphorylation of MAPK3 protein] (PMID 31900833)
- the compound inhibits the reaction [hydroquinone results in decreased phosphorylation of MAPK3 protein] (PMID 23288922)
- the compound inhibits the reaction [Quinacrine results in decreased phosphorylation of MAPK3 protein] (PMID 28867437)
- the compound inhibits the reaction [sepantronium results in decreased phosphorylation of MAPK3 protein] (PMID 31837377)
- the compound promotes the reaction [Cisplatin results in increased phosphorylation of and results in increased activity of MAPK3 protein] (PMID 12663670)
- the compound promotes the reaction [sodium arsenite results in increased phosphorylation of MAPK3 protein] (PMID 12547826)
- the compound inhibits the reaction [potassium chromate(VI) results in increased phosphorylation of MAPK8 protein] (PMID 10910949)
- the compound inhibits the reaction [Doxorubicin results in increased phosphorylation of MAPK9 protein] (PMID 15557793)
- the compound inhibits the reaction [Arsenic Trioxide results in decreased expression of MCL1 mRNA] (PMID 32305283)
- the compound inhibits the reaction [Arsenic Trioxide results in decreased expression of MCL1 protein] (PMID 32305283)
- the compound inhibits the reaction [Daunorubicin results in decreased expression of MCL1 mRNA] (PMID 34963561)
- the compound inhibits the reaction [Daunorubicin results in decreased expression of MCL1 protein] (PMID 34963561)
- the compound inhibits the reaction [sepantronium results in decreased expression of and results in decreased stability of MCL1 mRNA] (PMID 31837377)
- the compound inhibits the reaction [sepantronium results in decreased expression of MCL1 protein] (PMID 31837377)
- the compound inhibits the reaction [[WEHI-539 co-treated with venetoclax co-treated with hydroquinone] results in decreased expression of MCL1 protein] (PMID 35561756)
- the compound inhibits the reaction [taiwanin E results in decreased expression of MMP2 mRNA] (PMID 27807932)
- the compound inhibits the reaction [taiwanin E results in decreased expression of MMP2 protein] (PMID 27807932)
- the compound inhibits the reaction [sodium arsenite results in increased secretion of MMP9 protein] (PMID 15504454)
- the compound inhibits the reaction [taiwanin E results in decreased expression of MMP9 mRNA] (PMID 27807932)
- the compound inhibits the reaction [taiwanin E results in decreased expression of MMP9 protein] (PMID 27807932)
- the compound inhibits the reaction [Tetradecanoylphorbol Acetate results in increased activity of MMP9 protein] (PMID 19447859)
- the compound inhibits the reaction [TGFB1 protein affects the localization of MRTFA protein] (PMID 31285260)
- the compound inhibits the reaction [shogaol affects the localization of and results in increased phosphorylation of NFE2L2 protein] (PMID 25148906)
- the compound inhibits the reaction [shogaol metabolite affects the localization of NFE2L2 protein] (PMID 25148906)
- the compound inhibits the reaction [shogaol metabolite affects the localization of NFE2L2 protein modified form] (PMID 25148906)
- the compound inhibits the reaction [cryptotanshinone results in increased degradation of and results in increased phosphorylation of NFKBIA protein] (PMID 28600121)
- the compound inhibits the reaction [Flurbiprofen results in increased expression of NGFR mRNA] (PMID 18056468)
- the compound inhibits the reaction [Ibuprofen results in increased expression of NGFR mRNA] (PMID 18056468)
- the compound inhibits the reaction [Omeprazole results in increased phosphorylation of PLA2G4A protein] (PMID 25797602)
- the compound inhibits the reaction [Tetrachlorodibenzodioxin results in increased phosphorylation of PLA2G4A protein] (PMID 25797602)
- the compound inhibits the reaction [Quercetin promotes the reaction [SP1 protein binds to PLAT promoter]] (PMID 18419748)
- the compound inhibits the reaction [Quercetin results in increased expression of PLAT mRNA] (PMID 18419748)
- the compound inhibits the reaction [Quercetin results in increased secretion of PLAT protein] (PMID 18419748)
- the compound inhibits the reaction [Doxorubicin results in increased expression of PLAU mRNA] (PMID 15557793)
- the compound inhibits the reaction [Doxorubicin results in increased expression of PLAU protein] (PMID 15557793)
- the compound inhibits the reaction [[WEHI-539 co-treated with venetoclax co-treated with hydroquinone] results in increased expression of PMAIP1 protein] (PMID 35561756)
- the compound inhibits the reaction [[WEHI-539 co-treated with venetoclax] results in increased expression of PMAIP1 protein] (PMID 35561756)
- the compound inhibits the reaction [Daunorubicin results in increased expression of PPP2CA protein] (PMID 34963561)
- the compound inhibits the reaction [hydroquinone results in increased expression of PPP2CA protein] (PMID 23288922)
- the compound inhibits the reaction [dorsomorphin results in decreased expression of PRKAA1 mRNA] (PMID 31900833)
- the compound inhibits the reaction [Cadmium Chloride results in increased expression of PTGS2 mRNA] (PMID 31120230)
- the compound inhibits the reaction [Cadmium Chloride results in increased expression of PTGS2 protein] (PMID 31120230)
- the compound inhibits the reaction [cholesterol-3-beta,5-alpha, 6-beta-triol results in increased expression of PTGS2 mRNA] (PMID 19616084)
- the compound inhibits the reaction [cholesterol-3-beta,5-alpha, 6-beta-triol results in increased expression of PTGS2 protein] (PMID 19616084)
- the compound inhibits the reaction [Lipopolysaccharides results in increased expression of PTGS2 protein] (PMID 24967690)
- the compound inhibits the reaction [Particulate Matter results in increased expression of PTGS2 protein] (PMID 28495310)
- the compound inhibits the reaction [sodium arsenite results in increased expression of PTGS2 protein] (PMID 15056798)
- the compound promotes the reaction [Calcitriol results in increased expression of RB1 mRNA] (PMID 14729647)
- the compound promotes the reaction [Calcitriol results in increased expression of RB1 protein] (PMID 14729647)
- the compound inhibits the reaction [Arsenic Trioxide results in increased phosphorylation of RELA protein] (PMID 32305283)
- the compound inhibits the reaction [cryptotanshinone affects the localization of RELA protein] (PMID 28600121)
- the compound inhibits the reaction [Norepinephrine affects the localization of RELA protein] (PMID 23114885)
- the compound inhibits the reaction [Sodium Fluoride affects the localization of RELA protein] (PMID 25540590)
- the compound inhibits the reaction [Sodium Fluoride results in increased phosphorylation of RELA protein] (PMID 25540590)
- the compound inhibits the reaction [Quinacrine results in increased expression of SP1 protein] (PMID 28867437)
- the compound inhibits the reaction [[WEHI-539 co-treated with venetoclax co-treated with hydroquinone] results in increased expression of SP1 protein] (PMID 35561756)
- the compound inhibits the reaction [[WEHI-539 co-treated with venetoclax] results in decreased expression of SP1 protein] (PMID 35561756)
- the compound inhibits the reaction [[WEHI-539 co-treated with venetoclax] results in increased expression of SP1 protein] (PMID 35561756)
- the compound inhibits the reaction [sepantronium results in decreased expression of SQSTM1 protein] (PMID 31837377)
- the compound inhibits the reaction [[venetoclax co-treated with WEHI-539 co-treated with hydroquinone] results in decreased expression of SQSTM1 protein] (PMID 35561756)
- the compound inhibits the reaction [[venetoclax co-treated with WEHI-539] results in decreased expression of SQSTM1 protein] (PMID 35561756)
- [the compound co-treated with 1,3-benzothiazol-2-yl(2-((2-(3-pyridinyl)ethyl)amino)-4-pyrimidinyl)acetonitrile co-treated with U 0126] inhibits the reaction [Isothiocyanates results in increased expression of TERT mRNA] (PMID 23382840)
- the compound inhibits the reaction [Silicon Dioxide analog results in increased secretion of TGFA protein] (PMID 24844442)
- the compound inhibits the reaction [cadmium sulfate results in increased secretion of TNF protein] (PMID 20600713)
- the compound inhibits the reaction [[Graphite analog co-treated with Tetradecanoylphorbol Acetate] results in increased expression of TNF protein] (PMID 25446327)
- the compound inhibits the reaction [hydroquinone results in increased expression of TNF mRNA] (PMID 23288922)
- the compound inhibits the reaction [hydroquinone results in increased expression of TNF protein] (PMID 23288922)
- the compound inhibits the reaction [tributyltin results in increased expression of and results in increased secretion of TNF protein] (PMID 29532501)
- the compound inhibits the reaction [ilimaquinone results in increased expression of TNFRSF10A mRNA] (PMID 24930757)
- the compound inhibits the reaction [ilimaquinone results in increased expression of TNFRSF10A protein] (PMID 24930757)
- the compound inhibits the reaction [ilimaquinone results in increased expression of TNFRSF10B mRNA] (PMID 24930757)
- the compound inhibits the reaction [ilimaquinone results in increased expression of TNFRSF10B protein] (PMID 24930757)
- the compound inhibits the reaction [7,8-Dihydro-7,8-dihydroxybenzo(a)pyrene 9,10-oxide results in increased expression of TP53 protein] (PMID 18085531)
- the compound inhibits the reaction [potassium bromate results in increased phosphorylation of TP53 protein] (PMID 20067818)
- the compound inhibits the reaction [Etoposide affects the localization of TPP2 protein] (PMID 20643100)
- the compound inhibits the reaction [sodium arsenite results in increased expression of VEGFA mRNA] (PMID 12482858)

Effects on cell and tissue processes:
- the compound promotes the reaction [withaferin A results in increased apoptotic DNA fragmentation], in MCF-7 Cells (PMID 24019090)
- the compound inhibits the reaction [Etoposide results in increased apoptotic process], in Keratinocytes, Cell Line, Transformed (PMID 16014620)
- the compound inhibits the reaction [Glucose results in increased apoptotic process], in Podocytes, Cell Line (PMID 21600180)
- the compound inhibits the reaction [[Graphite analog co-treated with Tetradecanoylphorbol Acetate] results in increased apoptotic process], in Monocytes, Cell Line, Tumor (PMID 25446327)
- the compound inhibits the reaction [Quinacrine results in increased cell death], in HL-60 Cells (PMID 28867437)
- the compound promotes the reaction [Bortezomib results in increased cell death], in Neural Crest, Cell Line, Tumor (PMID 18534018)
- the compound results in increased cell death, in Neural Crest, Cell Line, Tumor (PMID 18534018)
- the compound inhibits the reaction [[Tretinoin co-treated with CPG-oligonucleotide] results in increased cell differentiation], in Plasma Cells, Cells, Cultured (PMID 17209053)
- the compound inhibits the reaction [CPG-oligonucleotide results in increased cell population proliferation], in B-Lymphocytes, Cells, Cultured (PMID 17209053)
- the compound inhibits the reaction [Tretinoin promotes the reaction [CPG-oligonucleotide results in increased cell population proliferation]], in B-Lymphocytes, Cells, Cultured (PMID 17209053)
- [the compound co-treated with AKT1 protein] inhibits the reaction [Daunorubicin results in decreased cellular metabolic process], in K562 Cells (PMID 34963561)
- [the compound co-treated with MAP2K1 protein] inhibits the reaction [Daunorubicin results in decreased cellular metabolic process], in K562 Cells (PMID 34963561)
- the compound inhibits the reaction [Arsenic Trioxide results in decreased cellular metabolic process], in Blood, Cell Line, Tumor (PMID 32305283)
- the compound inhibits the reaction [Daunorubicin results in decreased cellular metabolic process], in K562 Cells (PMID 34963561)
- the compound inhibits the reaction [dorsomorphin results in decreased cellular metabolic process], in U937 Cells (PMID 31900833)
- the compound inhibits the reaction [sepantronium results in decreased cellular metabolic process], in K562 Cells (PMID 31837377)
- the compound inhibits the reaction [WEHI-539 inhibits the reaction [hydroquinone inhibits the reaction [venetoclax results in decreased cellular metabolic process]]], in U937 Cells (PMID 35561756)
- the compound inhibits the reaction [WEHI-539 promotes the reaction [venetoclax results in decreased cellular metabolic process]], in U937 Cells (PMID 35561756)
- the compound promotes the reaction [AKT1 protein inhibits the reaction [Arsenic Trioxide results in decreased cellular metabolic process]], in K562 Cells (PMID 32305283)
- the compound promotes the reaction [AKT1 protein inhibits the reaction [Arsenic Trioxide results in decreased cellular metabolic process]], in Blood, Cell Line, Tumor (PMID 32305283)
- AKT1 protein promotes the reaction [the compound inhibits the reaction [Arsenic Trioxide results in decreased cellular metabolic process]], in Blood, Cell Line, Tumor (PMID 32305283)
- the compound inhibits the reaction [2-(4-amino-3-methylphenyl)-5-fluorobenzothiazole results in increased DNA metabolic process], in Breast, Cell Line, Tumor (PMID 25781201)
- the compound inhibits the reaction [sepantronium results in increased mitochondrial depolarization], in K562 Cells, Mitochondria (PMID 31837377)
- the compound inhibits the reaction [Aristolochic Acids results in increased mitotic G2 DNA damage checkpoint signaling], in Kidney Tubules, Epithelial Cells, Cell Line (PMID 24792323)
- the compound results in increased negative regulation of apoptotic DNA fragmentation, in Human Umbilical Vein Endothelial Cells, Cells, Cultured (PMID 29796178)
- bafilomycin A1 inhibits the reaction [the compound results in increased negative regulation of apoptotic DNA fragmentation], in Human Umbilical Vein Endothelial Cells, Cells, Cultured (PMID 29796178)
- HMOX1 protein promotes the reaction [the compound results in increased negative regulation of apoptotic DNA fragmentation], in Human Umbilical Vein Endothelial Cells, Cells, Cultured (PMID 29796178)
- tin protoporphyrin IX inhibits the reaction [the compound results in increased negative regulation of apoptotic DNA fragmentation], in Human Umbilical Vein Endothelial Cells, Cells, Cultured (PMID 29796178)
- the compound inhibits the reaction [taiwanin E results in increased negative regulation of cell migration], in Colon, Cell Line, Tumor (PMID 27807932)
- the compound inhibits the reaction [IL1B protein results in increased negative regulation of fibroblast apoptotic process], in Synoviocytes, Cells, Cultured (PMID 34697729)
- the compound results in increased negative regulation of p38MAPK cascade, in Synoviocytes, Cells, Cultured (PMID 34697729)
- the compound inhibits the reaction [Bongkrekic Acid results in increased neutrophil extracellular trap], in Neutrophils (PMID 39730015)
- the compound inhibits the reaction [[Tetrachlorodibenzodioxin co-treated with thrombin receptor-activating peptide SFLLRNPNDKY analog] results in increased platelet aggregation], in Blood Platelets (PMID 25797602)
- the compound inhibits the reaction [2-(4-amino-3-methylphenyl)-5-fluorobenzothiazole results in increased positive regulation of apoptotic process], in Breast, Cell Line, Tumor (PMID 25781201)
- the compound inhibits the reaction [longikaurin A results in increased positive regulation of apoptotic process], in Esophagus, Epithelial Cells, Cell Line, Tumor (PMID 28801140)
- the compound inhibits the reaction [Phytochemicals results in increased positive regulation of cell death], in HeLa Cells (PMID 25305377)
- the compound promotes the reaction [Resveratrol affects positive regulation of cell death], in Lung, Cell Line, Tumor (PMID 23912706)
- the compound results in increased positive regulation of cellular metabolic process, in Human Umbilical Vein Endothelial Cells, Cells, Cultured (PMID 29796178)
- bafilomycin A1 inhibits the reaction [the compound results in increased positive regulation of cellular metabolic process], in Human Umbilical Vein Endothelial Cells, Cells, Cultured (PMID 29796178)
- the compound inhibits the reaction [Aristolochic Acids results in increased positive regulation of cysteine-type endopeptidase activity involved in execution phase of apoptosis], in Kidney Tubules, Epithelial Cells, Cell Line (PMID 24792323)
- the compound inhibits the reaction [IL1B protein results in increased positive regulation of fibroblast proliferation], in Synoviocytes, Cells, Cultured (PMID 34697729)
- the compound results in increased positive regulation of JNK cascade, in HeLa Cells (PMID 25305377)
- the compound results in increased positive regulation of mitotic cell cycle, in Human Umbilical Vein Endothelial Cells, Cells, Cultured (PMID 29796178)
- the compound inhibits the reaction [2-(4-amino-3-methylphenyl)-5-fluorobenzothiazole results in increased positive regulation of p38MAPK cascade], in Breast, Cell Line, Tumor (PMID 25781201)
- the compound inhibits the reaction [IL1B protein results in increased positive regulation of p38MAPK cascade], in Synovial Membrane, Fibroblasts, Cells, Cultured (PMID 19765281)
- the compound inhibits the reaction [IL1B protein results in increased positive regulation of p38MAPK cascade], in Synoviocytes, Cells, Cultured (PMID 34697729)
- the compound results in decreased positive regulation of p38MAPK cascade, in HeLa Cells (PMID 25305377)
- the compound inhibits the reaction [2-(4-amino-3-methylphenyl)-5-fluorobenzothiazole results in increased positive regulation of reactive oxygen species biosynthetic process], in Breast, Cell Line, Tumor (PMID 25781201)
- the compound inhibits the reaction [[TGFB1 protein results in increased protein import into nucleus] which affects the localization of MRTFA protein], in Skin, Fibroblasts, Cells, Cultured (PMID 31285260)
- the compound inhibits the reaction [[venetoclax co-treated with WEHI-539 co-treated with hydroquinone] results in increased protein lipidation], in U937 Cells (PMID 35561756)
- the compound inhibits the reaction [[venetoclax co-treated with WEHI-539] results in increased protein lipidation], in U937 Cells (PMID 35561756)
- the compound results in increased protein lipidation involved in autophagosome assembly, in Human Umbilical Vein Endothelial Cells, Cells, Cultured (PMID 29796178)
- the compound promotes the reaction [Arsenic Trioxide affects regulation of mitochondrial membrane potential], in K562 Cells, Mitochondria (PMID 32305283)

Compound: 4-(4-fluorophenyl)-2-(4-hydroxyphenyl)-5-(4-pyridyl)imidazole (MeSH C090942)
